RBM25 (RNA binding motif protein 25)
Signalling relations curated in SPIKE. Organism: Homo sapiens.

Upstream: E2F1 activates (+) RBM25 by transcription regulation. Generated from Curie catalysis cre982 and reaction () [Calzone 2008, PMID 18319725]
Interacts with: RNPS1 (IP) [PMID 17353931]; SF3A2 [PMID 17332742]